Organism: Homo sapiens
General function: Involved in calcium ion binding
Specific function: Regulatory subunit of calcineurin, a calcium-dependent, calmodulin stimulated protein phosphatase. Confers calcium sensitivity
Domains: efhand (PF00036)

Associated metabolites
Calcium

Gene Ontology
Function: ion binding; cation binding; metal ion binding; binding; calcium ion binding

References
PMID 14702039, PMID 15815621, PMID 15489334, PMID 2558868, PMID 8524402, PMID 12218175, PMID 12357034

Protein: Calcineurin subunit B type 1 (gene PPP3R1, UniProt P63098, HMDBP07550, locus 2p15); also called Protein phosphatase 2B regulatory subunit 1, Protein phosphatase 3 regulatory subunit B alpha isoform 1